Relations of Homo sapiens PARP9 in HumanCyc, through Pathway Commons
Pathway Commons derived these pairs by rule from the database's reactions. Any PMIDs belong to those reactions, and may not test the pair.

PARP9 catalyses a step that precedes the step catalysed by NAMPT [PMID 8289818, 15674325, 16783377, 22701565, 23230272, 29199039 and 1 more]; NNMT [PMID 8182091, 8575745, 15674325, 17641676, 22701565, 23230272 and 3 more].
PARP9 controls production of nicotinamide [PMID 15674325, 22701565, 23230272, 29199039, 32029454].